Left side:
- (3R)-hydroxy-(8Z,11Z,14Z)-eicosatrienoyl-CoA [(3R,8Z,11Z,14Z)-3-hydroxyicosatrienoyl-CoA(4−)]: CHEBI:76411; formula C41H64N7O18P3S, charge -4; SMILES CCCCC/C=C\C/C=C\C/C=C\CCCC[C@@H](O)CC(=O)SCCNC(=O)CCNC(=O)[C@H](O)C(C)(C)COP(=O)([O-])OP(=O)([O-])OC[C@H]1O[C@@H](n2cnc3c(N)ncnc32)[C@H](O)[C@@H]1OP(=O)([O-])[O-]
Right side:
- (2E,8Z,11Z,14Z)-eicosatetraenoyl-CoA [(2E,8Z,11Z,14Z)-icosatetraenoyl-CoA(4−)]: CHEBI:76412; formula C41H62N7O17P3S, charge -4; SMILES CCCCC/C=C\C/C=C\C/C=C\CCCC/C=C/C(=O)SCCNC(=O)CCNC(=O)[C@H](O)C(C)(C)COP(=O)([O-])OP(=O)([O-])OC[C@H]1O[C@@H](n2cnc3c(N)ncnc32)[C@H](O)[C@@H]1OP(=O)([O-])[O-]
- H2O [water]: CHEBI:15377; formula H2O, charge 0; SMILES O
Reaction SMILES (left to right): CCCCC/C=C\C/C=C\C/C=C\CCCC[C@@H](O)CC(=O)SCCNC(=O)CCNC(=O)[C@H](O)C(C)(C)COP(=O)([O-])OP(=O)([O-])OC[C@H]1O[C@@H](N2C=NC3=C2N=CN=C3N)[C@H](O)[C@@H]1OP(=O)([O-])[O-]>>CCCCC/C=C\C/C=C\C/C=C\CCCC/C=C/C(=O)SCCNC(=O)CCNC(=O)[C@H](O)C(C)(C)COP(=O)([O-])OP(=O)([O-])OC[C@H]1O[C@@H](N2C=NC3=C2N=CN=C3N)[C@H](O)[C@@H]1OP(=O)([O-])[O-].[H]O[H]
Status: approved, chemically balanced.

Enzymes curated in Swiss-Prot (3 proteins, 3 organisms):
- Homo sapiens (Human): HSD17B4, Peroxisomal multifunctional enzyme type 2 (P51659; physiological direction right-to-left; curator inference; PMID:15060085)
- Mus musculus (Mouse): Hsd17b4, Peroxisomal multifunctional enzyme type 2 (P51660; physiological direction right-to-left; by similarity)
- Rattus norvegicus (Rat): Hsd17b4, Peroxisomal multifunctional enzyme type 2 (P97852; physiological direction right-to-left; by similarity)

Literature: PMID:18554506, PMID:3426550

These participants make up RHEA:39315: (3R)-hydroxy-(8Z,11Z,14Z)-eicosatrienoyl-CoA = (2E,8Z,11Z,14Z)-eicosatetraenoyl-CoA + H2O
Gene Ontology function: GO:0080023 (2E)-enoyl-CoA hydratase activity
Specific form of: a long-chain (3R)-hydroxyacyl-CoA = a long-chain (2E)-enoyl-CoA + H2O (RHEA:78931)
